Activation of GSDMA following cleavage by S.pyogenes speB, leading to pyroptosis (Human)
Organism: Homo sapiens, Streptococcus pyogenes serotype M1
Type: Gene Ontology causal activity model

Activities:
1. cysteine-type endopeptidase activity, enabled by speB [PMID 35110732, PMID 35545676]
   input: GSDMA [PMID 35110732, PMID 35545676]
   occurs in: host cell cytosol (part of keratinocyte) [PMID 35545676]
   part of: protein maturation (part of symbiont-induced defense-related programmed cell death) [PMID 35110732, PMID 35545676]
   directly positively regulates (+) step 2 (GSDMA wide pore channel activity) [PMID 35110732, PMID 35545676]
2. wide pore channel activity, enabled by GSDMA [PMID 35110732, PMID 35545676]
   occurs in: membrane (part of keratinocyte) [PMID 35110732, PMID 35545676]
   part of: defense response to bacterium (part of pyroptotic inflammatory response) [PMID 35110732, PMID 35545676]

Gene products: GSDMA, speB